Kinetic measurements of one enzymatic reaction
Homo sapiens: arachidonate 5-lipoxygenase (EC 1.13.11.34), ALOX5 (P09917). Source: Characterization and separation of the arachidonic acid 5-lipoxygenase and linoleic acid omega-6 lipoxygenase (arachidonic acid 15-lipoxygenase) of human polymorphonuclear leukocytes (PMID 3920219).
  - forward direction; tissue polymorphonuclear leukocyte; pH 7.5, 22 °C; concentration(Arachidonate) 2.5e-06 to 0.0001 M, Vmax 4.667e-08 ± 1.633e-08 mol s^-1 g^-1, Km(Arachidonate) 1.22e-05 ± 4.5e-06 M
  - forward direction; tissue polymorphonuclear leukocyte; pH 7.5, 22 °C; Km(Arachidonate) 1.75e-05 M, Vmax 9.333e-08 mol s^-1 g^-1, concentration(Arachidonate) 5e-06 to 7e-05 M

Reaction: O2 + Arachidonate <-> 5-Hydroperoxy-6-trans-8,11,14-cis-eicosatetraenoate (SABIO-RK)